Reaction: NADP+ + 3-Methylbutanol <-> H+ + NADPH + 3-Methylbutanal (SABIO-RK)

Cryptococcus flavus: aldehyde reductase (EC 1.1.1.21).
  H+ + 3-Methylbutanal + NADPH => NADP+ + 3-Methylbutanol; rate law Michaelis-Menten; recombinant; pH 7, 25 °C; kcat/Km(3-Methylbutanal) 1600 M^-1 s^-1, Km(3-Methylbutanal) 0.0092 M, concentration(NADPH) 0.00022 M, kcat 14.6 s^-1
Escherichia coli: alcohol dehydrogenase (NADP+) (EC 1.1.1.2), yqhD (Q46856). Source: Crystal structure of E.coli alcohol dehydrogenase YqhD: evidence of a covalently modified NADP coenzyme (PMID 15327949).
  3-Methylbutanol + NADP+ => H+ + 3-Methylbutanal + NADPH; recombinant; pH 7.7, 22 °C; kcat/Km(3-Methylbutanol) 0.1333 M^-1 s^-1, Km(3-Methylbutanol) 0.024 ± 0.003 M, concentration(3-Methylbutanol) 0 to 0.1 M, concentration(NADP+) 0.0005 M, kcat 0.003167 ± 0.0001667 s^-1, concentration(unknown compound) 6e-07 M
  NADP+ + 3-Methylbutanol => 3-Methylbutanal + H+ + NADPH; recombinant; pH 7.7, 22 °C; Km(NADP+) 3.4e-05 ± 4.3e-05 M, concentration(NADP+) 0 to 2e-05 M, concentration(unknown compound) 1e-06 M, concentration(3-Methylbutanol) 0.05 M, kcat 0.03667 ± 0.03333 s^-1
Saccharomyces cerevisiae: alcohol dehydrogenase (NADP+) (EC 1.1.1.2). Source: Purification and characterization of a novel NADP-dependent branched-chain alcohol dehydrogenase from Saccharomyces cerevisiae (PMID 9327572).
  H+ + NADPH + 3-Methylbutanal => 3-Methylbutanol + NADP+; rate law Substrate inhibition; pH 6.7, 30 °C; kcat 74.9 s^-1, Km(3-Methylbutanal) 0.00021 M, kcat/Km(3-Methylbutanal) 3.6e+05 M^-1 s^-1, Ki(3-Methylbutanal) 0.00714 M, concentration(NADPH) 0.00015 M
  H+ + NADPH + 3-Methylbutanal => 3-Methylbutanol + NADP+; pH 6.7, 30 °C; Km(NADPH) 2e-05 M